POLB (Homo sapiens): relations recorded in Comparative Toxicogenomics Database
Gene-to-gene relations here were derived automatically, often by joining two papers through a shared chemical. They need not mean that one gene acts on the other.

POLB controls consumption of 5-chlorouracil [PMID 20104909].
POLB has its expression controlled by HAX1 [PMID 23164465]; MAPK1; MAPK3.
POLB has its state changed by AQP7 [PMID 11972053, 32406909]; AQP9 [PMID 11972053, 19341753, 32406909]; AS3MT [PMID 28537708, 32406909]; B2M [PMID 16841247, 20622253]; CP [PMID 20622253, 20801540]; CTSL [PMID 23968587, 32406909]; FTH1 [PMID 20622253]; FTL [PMID 16822677, 20622253]; FTMT [PMID 20622253, 21616139]; FXN [PMID 16120311, 20622253]; GSTO1 [PMID 16930657, 32406909]; HAMP [PMID 16460831, 16648237, 20622253]; HFE [PMID 10085150, 12393473, 16823846, 16841247, 16877869, 17047092 and 3 more]; HMOX1 [PMID 15602829, 19136476, 20622253]; MT2A [PMID 20622253, 21328412]; NGB [PMID 19154338, 20622253]; PNP [PMID 12928150, 19248796, 32406909]; SLC11A2 [PMID 12220667, 12388109, 16039939, 16841247, 20622253, 22666436 and 2 more]; SLC39A8 [PMID 20622253, 22898811]; SLCO1B1 [PMID 16479312, 32406909]; SOD1 [PMID 16272461, 20622253]; SOD2 [PMID 18760346, 20622253]; TF [PMID 2308257, 8782865, 11335103, 16988841, 20622253]; TFRC [PMID 17091493, 17101452, 20622253, 24964743, 34648132]; TMPRSS6 [PMID 19820698, 19820699, 20622253].
POLB has its state changed by TNF [PMID 16793930, 20622253].
POLB is affected by 2'-deoxyadenosine [PMID 26098310]; 2-methylcholine [PMID 21179406]; 4-hydroxynon-2-enal [PMID 12419474]; Arsenic [PMID 21332098]; Benzo[ghi]perylene [PMID 31518672]; FREE Fe; Honokiol [PMID 28067485]; Iron; N(alpha)-methyl-L-tryptophan [PMID 31054353]; N,N,N',N'-tetrakis(2-pyridylmethyl)ethylenediamine [PMID 33645215]; all-trans-retinoic acid [PMID 33167477]; arsenite(3-) [PMID 15996700, 18252256, 32406909]; azoxystrobin [PMID 33512557]; bisphenol A [PMID 29275510]; bisphenol F [PMID 31875995]; chlorpyrifos [PMID 28887667]; chromium atom [PMID 9649318]; curcumin [PMID 19401701, 21332098]; cyclosporin A [PMID 27989131]; cylindrospermopsin [PMID 23726867]; dicrotophos [PMID 28302478]; diepoxybutane [PMID 26098310]; dioxygen [PMID 25030372]; gold molecular entity [PMID 34973136]; methyl methanesulfonate [PMID 21527772, 23649840].
POLB is affected by paraquat [PMID 28428137]; quercetin [PMID 19207037]; rotenone [PMID 33512557]; sodium arsenite [PMID 22634503]; taurine [PMID 16579726]; trichostatin A [PMID 28542535]; valproic acid [PMID 15901671, 23179753, 25979313, 27188386, 29154799].
POLB is in a complex with G3BP1; NEIL1 [PMID 15260972].